Asymmetric Hydrogenation of Aryl-Substituted Ene-carbamates
Synthesis of Chiral Tetrahydro-3-benzazepine Motifs by Iridium-Catalyzed Asymmetric Hydrogenation of Cyclic Ene-carbamates. Bram B. C. Peters, et al. Org Lett. 2022 Mar 18;24(10):1969-1973. PMC8938950, S3

Reaction conditions: 0.05 mmol substrate, 1 mol % A, 1 mL of DCM, 100 bar H2, 16 h, rt. The stereochemistry was tentatively assigned by assuming a similar hydrogenation pathway as that of 1a, the absolute configuration of which was assigned by comparing the sign of the optical rotation with the literature value after the reduction of 2a with LiAlH4. Isolated yields. Enantiomeric excess was determined by SFC analysis using chiral stationary phases.

Possible Homo sapiens genes, matched automatically to the figure's text: DUOXA1, CAT, CRAT, GLYAT, ADRB2, NR1H4, BFAR
